SDS23 (SGD:S000003024)
Organism: Saccharomyces cerevisiae S288C
Type: Gene Ontology causal activity model

Annotated activities:
- SDS23 acts in septum digestion after cytokinesis [genetic interaction: PMID 16041152]
- SDS23 has no recorded molecular function [no data found: GO_REF:0000015]
Other statements:
- SDS23 (located in cytoplasm) [high throughput direct assay: PMID 14562095]
- SDS23 (located in nucleus) [high throughput direct assay: PMID 14562095]